Tetrangulol <=> 8-O-Methyltetrangulol
KEGG reaction R06651

[Equation]
Tetrangulol <=> 8-O-Methyltetrangulol

[Compounds]
  Tetrangulol (C12397, C19H12O4)
  8-O-Methyltetrangulol (C12398, C20H14O4)

[Substrate-product pairs]
  Tetrangulol / 8-O-Methyltetrangulol (RC00392)

[Pathways]
  Biosynthesis of type II polyketide products (map01057)
